detoxification of reactive carbonyls in chloroplasts

Organism: Arabidopsis thaliana
Source: AraCyc 15.0

Reactions in order:
1. acrolein + NADPH + H+ <=> allyl alcohol + NADP+ (EC 1.1.1.54; ALLYL-ALCOHOL-DEHYDROGENASE-RXN)
   enzyme: allyl-alcohol dehydrogenase, encoded by AT3G53880.1, AT1G65560.1, AT2G37790.1, AT5G62420.1; evidence: computational
   enzyme: acrolein aldehyde reductase, encoded by AKR4C9 (AT2G37770.2); Km acrolein 2600 µM; located in chloroplast; evidence: experimental, PMID 21169366. Note: The kcat for AKR for this reaction is 6.6 s^-1 and the kcat/Km is 2.54 s^-1 mM^-1 [PMID 21169366].
2. acrolein + NADPH + H+ => 1-propanal + NADP+ (EC 1.3.1; RXN-12281)
   enzyme: acrolein reductase, encoded by AOR (AT1G23740.1); Km NADP+ 53 µM, NADPH 10 µM, acrolein 3500 µM; evidence: experimental, PMID 21169366. Note: Using acrolein, the kcat for AOR for this reaction is 22 +/- 4.7 s^-1 and the kcat/Km is 6.28 +/- 1.5 s^-1 mM^-1 [PMID 21169366].  Using NADPH the kcat for AOR for this reaction is 23 +/- 4 s^-1 and the kcat/Km is 2300 +/- 530 s^-1 mM^-1 [PMID 21169366].  Using NADP+ the kcat for AOR for this reaction is 23 +/- 4.8 s^-1 and the kcat/Km is 434 +/- 90 s^-1 mM^-1 [PMID 21169366].
3. H+ + methylglyoxal + NADPH => acetol + NADP+ (EC 1.1.1; RXN0-4281)
   enzyme: methylglyoxal reductase, encoded by SDR2 (AT2G24190.2); Km methylglyoxal 69000 µM; evidence: experimental, PMID 21169366. Note: The kcat for ADR for this reaction is 24 s^-1 and the kcat/Km is 0.35 s^-1 mM^-1 [PMID 21169366].
   enzyme: oxidoreductase, encoded by AT2G37790.1, AT3G05260.1, AT3G53880.1, AT5G62420.1, AT4G13180.1, AT3G03980.1; evidence: computational
   enzyme: methylglyoxal reductase, encoded by AT1G54870.1; Km methylglyoxal 4700 µM; evidence: experimental, PMID 21169366. Note: The kcat for ChlADR for this reaction is 2.4 s^-1 and the kcat/Km is 0.51 s^-1 mM^-1 [PMID 21169366].
   enzyme: AT2G37760.1, encoded by AT2G37760.1; evidence: computational
   enzyme: aldehyde reductase (cytosolic), encoded by SDR1 (AT3G61220.2); located in cytosol; evidence: computational
   enzyme: methylglyoxal reductase, encoded by AT3G61220.3, AT1G54870.2, AT5G18210.2; evidence: computational
   enzyme: methylglyoxal reductase, encoded by AKR4C8 (AT2G37760.2); Km methylglyoxal 3300 µM; located in cytosol; evidence: experimental, PMID 19616008. Note: The kcat for AKR4C8 for this reaction is 192 +/ 23 min^-1 and the kcat/Km is 58 min^-1 mM^-1 [PMID 19616008].
   enzyme: methylglyoxal reductase, encoded by AKR4C9 (AT2G37770.2); Km methylglyoxal 240 µM; located in chloroplast; evidence: experimental, PMID 21169366. Note: The kcat for AKR for this reaction is 11.5 s^-1 and the kcat/Km is 48 s^-1 mM^-1 [PMID 21169366].
   enzyme: methylglyoxal reductase, encoded by ChlADR (AT3G04000.1); Km methylglyoxal 5000 µM; evidence: experimental, PMID 21169366. Note: The kcat for ChlADR for this reaction is 28.8 s^-1 and the kcat/Km is 5.76 s^-1 mM^-1 [PMID 21169366].
4. (Z)-3-hexanal + NADPH + H+ => (Z)-hex-3-en-ol + NADP+ (EC 1.1.1; RXN-12300)
   enzyme: cis-3-hexenal reducatase, encoded by AT1G54870.2, AT5G18210.2; evidence: computational
   enzyme: oxidoreductase, encoded by AT3G05260.1, AT3G03980.1, AT4G13180.1; evidence: computational
   enzyme: cis-3-hexenal reducatase, encoded by ChlADR (AT3G04000.1); evidence: experimental, PMID 21169366
   enzyme: cis-3-hexenal reductase, encoded by AT1G54870.1; evidence: experimental, PMID 21169366
5. (E)-2-hexenal + NADPH + H+ => (E)-2-hexenol + NADP+ (EC 1.1.1; RXN-12299)
   enzyme: trans-2-hexenal reductase, encoded by AT3G61220.3, AT1G54870.2; evidence: computational
   enzyme: oxidoreductase, encoded by AT3G05260.1, AT2G37790.1; evidence: computational
   enzyme: trans-hexenal reductase, encoded by SDR1 (AT3G61220.2); Km (E)-2-hexenal 530 µM; located in cytosol; evidence: experimental, PMID 21169366. Note: The kcat for CytADR for this reaction is 0.4 s^-1 and the kcat/Km is 0.75 s^-1 mM^-1 [PMID 21169366].
   enzyme: trans-2-hexenal reductase, encoded by AKR4C9 (AT2G37770.2); Km (E)-2-hexenal 720 µM; located in chloroplast; evidence: experimental, PMID 21169366. Note: The kcat for AKR for this reaction is 7.3 s^-1 and the kcat/Km is 10 s^-1 mM^-1 [PMID 21169366].
   enzyme: trans-2-hexenal reductase, encoded by SDR2 (AT2G24190.2); Km (E)-2-hexenal 1700 µM; evidence: experimental, PMID 21169366. Note: The kcat for ADR for this reaction is 0.6 s^-1 and the kcat/Km is 0.35 s^-1 mM^-1 [PMID 21169366].
   enzyme: trans-2-hexenal reductase, encoded by AT1G54870.1; Km (E)-2-hexenal 4400 µM; evidence: experimental, PMID 21169366. Note: The kcat for ChlADR for this reaction is 1.1 s^-1 and the kcat/Km is 0.25 s^-1 mM^-1 [PMID 21169366].
   enzyme: trans-2-hexenal reducatase, encoded by ChlADR (AT3G04000.1); Km (E)-2-hexenal 2500 µM; evidence: experimental, PMID 21169366. Note: The kcat for ChlADR for this reaction is 1.8 s^-1 and the kcat/Km is 0.72 s^-1 mM^-1 [PMID 21169366].
6. (E)-2-pentenal + NADPH + H+ => (E)-2-pentenol + NADP+ (EC 1.1.1; RXN-12297)
   enzyme: trans-2-pentenal reducatase, encoded by ChlADR (AT3G04000.1); Km (E)-2-pentenal 600 µM; evidence: experimental, PMID 21169366. Note: The kcat for ChlADR for this reaction is 6.4 s^-1 and the kcat/Km is 10.7 s^-1 mM^-1 [PMID 21169366].
   enzyme: trans-2-pentenal reductase, encoded by AT3G61220.3, AT1G54870.2; evidence: computational
   enzyme: oxidoreductase, encoded by AT2G37790.1, AT3G05260.1; evidence: computational
   enzyme: trans-2-pentenal reductase, encoded by AKR4C9 (AT2G37770.2); Km (E)-2-pentenal 630 µM; located in chloroplast; evidence: experimental, PMID 21169366. Note: The kcat for AKR for this reaction is 9.5 s^-1 and the kcat/Km is 15 s^-1 mM^-1 [PMID 21169366].
   enzyme: trans-pentenal reductase, encoded by SDR1 (AT3G61220.2); Km (E)-2-pentenal 70 µM; located in cytosol; evidence: experimental, PMID 21169366. Note: The kcat for CytADR for this reaction is 0.27 s^-1 and the kcat/Km is 3.9 s^-1 mM^-1 [PMID 21169366].
   enzyme: trans-2-pentenal reductase, encoded by AT1G54870.1; Km (E)-2-pentenal 90 µM; evidence: experimental, PMID 21169366. Note: The kcat for ChlADR for this reaction is 1.7 s^-1 and the kcat/Km is 18.9 s^-1 mM^-1 [PMID 21169366].
   enzyme: trans-2-pentenal reductase, encoded by SDR2 (AT2G24190.2); Km (E)-2-pentenal 200 µM; evidence: experimental, PMID 21169366. Note: The kcat for ADR for this reaction is 0.4 s^-1 and the kcat/Km is 2.0 s^-1 mM^-1 [PMID 21169366].
7. trans-4-hexen-3-one + NADPH + H+ => hexan-3-one + NADP+ (EC 1.3.1; RXN-12296)
   enzyme: trans-4-hexen-3-one reductase, encoded by AOR (AT1G23740.1); Km trans-4-hexen-3-one 120 µM; evidence: experimental, PMID 21169366. Note: The kcat for AOR for this reaction is 3.3 +/- 0.3 s^-1 and the kcat/Km is 27.5 +/- 5.2 s^-1 mM^-1 [PMID 21169366].
8. pent-1-en-3-one + NADPH + H+ => 1-pentan-3-one + NADP+ (EC 1.3.1; RXN-12295)
   enzyme: 1-penten-3-one reductase, encoded by AOR (AT1G23740.1); Km pent-1-en-3-one 290 µM; evidence: experimental, PMID 21169366. Note: The kcat for AOR for this reaction is 4.0 +/- 0.4 s^-1 and the kcat/Km is 13.8 +/- 2.0 s^-1 mM^-1 [PMID 21169366].
9. but-1-en-3-one + NADPH + H+ => butan-2-one + NADP+ (EC 1.3.1; RXN-12293)
   enzyme: but-1-en-3-one reductase, encoded by AOR (AT1G23740.1); Km but-1-en-3-one 130 µM; evidence: experimental, PMID 21169366. Note: The kcat for AOR for this reaction is 3.4 +/- 0.4 s^-1 and the kcat/Km is 26.9 +/- 5.2 s^-1 mM^-1 [PMID 21169366].
10. (Z)-but-2-enal + NADPH + H+ => butan-1-al + NADP+ (EC 1.3.1; RXN-12292)
   enzyme: crotonaldehyde redutase, encoded by AOR (AT1G23740.1); Km (Z)-but-2-enal 1800 µM; evidence: experimental, PMID 21169366. Note: The kcat for AOR for this reaction is 1.3 +/- 0.2 s^-1 and the kcat/Km is 0.72 +/- 0.14 s^-1 mM^-1 [PMID 21169366].

Genes (16): AKR4C11, ChlAKR, AT1G65560, AKR4C10, AT5G62420, AOR, SDR2, AT1G54870, AKR4C8, AT3G05260, SDR1, AT3G04000, AT5G18210, AT4G13180, AT3G03980, AT3G03350

Identifier: PWY-6786
Synonyms: detoxification of small reactive electrophile species in chloroplasts
Pathway class: Metabolic Clusters; Detoxification
Linked pathways: (Z)-3-hexanal -> lipid peroxidation; (E)-2-pentenal -> lipid peroxidation; pent-1-en-3-one -> lipid peroxidation; (E)-2-hexenal -> lipd peroxidation; trans-4-hexen-3-one -> lipid peroxidation; but-1-en-3-one -> lipid peroxidation; (Z)-but-2-enal -> lipid peroxidation; acrolein -> lipid peroxidation
Evidence: author statement, experimental
References: PMID 21169366, 19616008

Summary:
General Background

Oxidative stress in plants often occurs in response to biotic and abiotic stresses. The reactive oxygen species that form under oxidative stress can damage numerous biomolecules, including proteins and lipids. The chloroplast, an organelle often subject to oxidative stress, contains a high proportion of linolenic and linoleic acids in its membrane. When these prevalent fatty acids undergo lipid peroxidation, a variety of short-chain carbonyls may be formed. A subset of these, α,β-unsaturated carbonyls, such as acrolein are known to cause damage to cells and tissues. In chloroplasts, this damage can threaten to disrupt to vital process of photosynthesis [PMID 18538576, 19578873, 12694595]. Therefore, several mechnisms for detoxifying these reactive carbonyl compounds are present in chloroplasts [PMID 21169366]. Glutathione-S-transferase (GST)-based modification of toxic compounds is one robust system that is supported by high levels of glutathione in the chloroplast. But, there is evidence that compounds such as acrolein reduce the rate of photosynthesis when glutathione needed for detoxification in not available to allow the function of several Calvin cycle enzymes [PMID 19578873]. The NADPH-dependent set of reactions depicted in this metabolic cluster provide another means for reducing the toxicity of reactive eletrophilic carbonyl compounds in the chloroplast [PMID 21169366, 19616008].

Similar pathways for detoxification are likely to exist in the mitochondria and cytosol, but, they will be carried out by a set of related enzymes present in those compartments [PMID 21169366].

About This Pathway

Two different type of enzymatic activities that can be used to minimize the threat posed by reactive carbonyl compounds are shown in this metabolic cluster.

AOR acts to reduce the the unsaturated bond on α,β-unsaturated carbonyls, leading to the production of saturated ketones and aldehydes. Although the action of this enzyme is important, it cannot detoxify the whole assortment of reactive carbonyl compounds on its own. First, it does not show strong activity against α,β-unsaturated carbonyls that have more than 5 carbons. Second, the saturated aldehydes produced by AOR can also be dangerous to the plant. Therefore, additional enzymes with over-lapping substrate specificities, namely, a chloroplastic aldo-keto reductase and chloroplastic aldehyde reductase contribute to the protection of this organelle by reducing the carbonyl groups on toxic compounds to yield the corresponding alcohols [PMID 21169366, 19616008].
